METTL3 (Homo sapiens): relations recorded in Comparative Toxicogenomics Database
Pathway Commons computed the links between genes from records about chemicals. Many just mean that two genes share a chemical or a treatment in the cited papers.

METTL3 changes the state of YTHDF2 [PMID 34213887, 35971034].
METTL3 controls expression of ATP13A3 [PMID 36745568]; IL10 [PMID 35363433]; IL17A [PMID 35363433]; IL6 [PMID 35363433]; KRT1 [PMID 35363433]; KRT10 [PMID 35363433]; MIR93 [PMID 33660100].
METTL3 controls production of N(6)-methyladenosine [PMID 35971034].
METTL3 is affected by (-)-demecolcine [PMID 23649840]; 2-methylcholine [PMID 21179406]; Arsenic [PMID 25304211, 35363433]; Arsenic Trioxide [PMID 15894607]; FR900359 [PMID 37730182]; N-acetyl-L-cysteine [PMID 31004932]; Vincristine [PMID 23649840]; all-trans-retinoic acid [PMID 33167477]; benzo[a]pyrene [PMID 22228805, 26238291, 27901495]; bisphenol A [PMID 29275510, 30816183]; cadmium atom [PMID 35301059]; caffeine [PMID 35688186]; chromium(6+) [PMID 35201342]; cobalt atom [PMID 32827984]; copper(II) sulfate [PMID 19549813]; coumarin [PMID 35688186]; cyclosporin A [PMID 25562108]; disodium cromoglycate [PMID 35961540]; doxorubicin [PMID 29803840]; fumonisin B1 [PMID 33496827]; hydralazine [PMID 17183730]; lead(0) [PMID 28903495]; leflunomide [PMID 28988120]; lipopolysaccharide [PMID 35438468]; methyl methanesulfonate [PMID 23649840].
METTL3 is affected by paracetamol [PMID 21420995]; ribonucleotide; sodium arsenate [PMID 35363433]; sodium arsenite [PMID 29319823, 29361514, 29680375, 30654086, 31004932]; sunitinib [PMID 31533062]; thallium(I) acetate [PMID 36745568]; trichostatin A [PMID 28542535]; urethane [PMID 28818685]; valproic acid [PMID 17183730, 23179753, 28001369].
METTL3 is in a complex with MIR93.